ITGB7: pathway-derived functional interactions
Reactome functional interaction network. Organism: Homo sapiens.

- ITGB7 acts on [catalysis, same complex] FYN.
- ITGB7 acts on and is acted on by [activation, catalysis, same complex, shared input] PTK2.
- ITGB7 is acted on by [activation] RHOA.
- ITGB7 is acted on by [catalysis, same complex, shared input] PTK2B.
- ITGB7 is acted on by [expression control] SRF.
- ITGB7 is functionally linked, without direction, to [same complex, shared input] ACTB, ACTBL2, ACTG1, ACTN1, ACTN2, ACTN4, CAV1, CDH1, COL10A1, COL11A1, COL11A2, COL12A1, COL13A1, COL14A1, COL15A1, COL16A1, COL17A1, COL1A1, COL1A2, COL20A1, COL27A1, COL2A1, COL3A1, COL4A1, COL4A2, COL4A3, COL4A4, COL4A5, COL4A6, COL5A1, COL5A2, COL5A3, COL6A1, COL6A2, COL6A3, COL8A1, COL8A2, COL9A1, COL9A2, COL9A3, CTNNA1, CTNNB1, FLNA, FLNB, FN1, JUP, LAMA1, LAMA2, LAMA3, LAMA4, LAMA5, LAMB1, LAMB2, LAMB3, LAMB4, LAMC1, LAMC2, LAMC3, MADCAM1, NTN4, VCAM1, VCL, VWF.
- ITGB7 is functionally linked, without direction, to [same complex] DMBT1, ITGA1, ITGA10, ITGA11, ITGA2, ITGA2B, ITGA3, ITGA4, ITGA5, ITGA6, ITGA7, ITGA8, ITGA9, ITGAD, ITGAE, ITGAL, ITGAM, ITGAV, ITGAX.
- ITGB7 is functionally linked, without direction, to [shared input] LIMS1, PARVA, PARVB, PXN.